Kctd13 (MGI:MGI:1923739)
GO-CAM causal activity model. Organism: Mus musculus.

Annotated activities:
- Kctd13 has identical protein binding; input Kctd13 [physical interaction: PMID 11591653]